MNXR157301: FAD 25

Reaction: Nonanoyl-CoA + FAD + CoA + NAD(+) = NADH + acetyl-CoA + heptanoyl-CoA + FADH2
Not balanced or not checked.

The same reaction in each source database:
- BiGG FAD_25 (FAD 25): Acetyl-CoA + Flavin adenine dinucleotide reduced + Nicotinamide adenine dinucleotide - reduced + Heptanoyl Coenzyme A = Coenzyme A + Flavin adenine dinucleotide oxidized + Nicotinamide adenine dinucleotide + Nonanoyl-CoA
